urea cycle

Organism: Mus musculus
Source: MouseCyc (gene list; steps from MetaCyc)

Identifier: PWY-4984
Synonyms: Krebs ornithine cycle; Krebs-Henseleit cycle
Pathway class: Nitrogen Compound Metabolism
Part of: superpathway of L-citrulline metabolism
Expected taxonomic range: Bacteria; Eukaryota
Key reactions: arginase; ammonia-dependent carbamoyl-phosphate synthase
References: PMID 13672961, 13672962, 11946245, 5709377, 5593971, 5791517, 3545062, 13958361, 14465664, 697760, 4996649, 13741005, 5869779, 4217066

Summary (from the reference record of this pathway):
Most organisms have to deal with the excretion of nitrogen waste originating from protein and amino acid catabolism. In aquatic organisms the most common form of nitrogen waste is ammonia (ammonotelism), while land-dwelling organisms developed ways to convert the toxic ammonia to either urea (ureotelism) or uric acid (uricotelism). Generally, birds and saurian reptiles excrete uric acid, while the remaining species, including mammals, excrete urea [PMID 13672961, 13672962]. Remarkably, tadpoles excrete ammonia, and shift to urea production during metamorphosis [PMID 13672962].

The urea is formed in the livers of mammals in a cyclic pathway which was initially named the Krebs-Henseleit cycle after its discoverers, and later became known simply as the urea cycle. This cycle was partially deduced by Krebs and Henseleit in 1932 [Krebs32] and was clarified in the 1940s as the roles of citrulline and argininosuccinate as intermediates were understood [PMID 3545062].

In this cycle, amino groups donated by ammonia and L-aspartate are converted to urea, while L-ornithine, L-citrulline, L-arginino-succinate, and L-arginine act as intermediates.

Despite the generalization above, the pathway has been documented not only in mammals and amphibians, but in many other organisms as well, including birds [PMID 4217066], invertebrates [PMID 14465664, 5869779], insects [PMID 697760, 5791517], plants [PMID 13741005, 13958361], yeast [PMID 11946245], fungi [PMID 4996649], and even microorganisms [PMID 5593971, 5709377].

Reaction steps:
1. 2 ATP + hydrogen carbonate + ammonium => 2 ADP + phosphate + carbamoyl phosphate + 2 H+ (EC 6.3.4.16; RXN-13202)
2. L-ornithine + carbamoyl phosphate <=> H+ + L-citrulline + phosphate (EC 2.1.3.3; ORNCARBAMTRANSFER-RXN)
   follows step 5
3. L-aspartate + L-citrulline + ATP => H+ + L-arginino-succinate + diphosphate + AMP (EC 6.3.4.5; ARGSUCCINSYN-RXN)
4. L-arginino-succinate => L-arginine + fumarate (EC 4.3.2.1; ARGSUCCINLYA-RXN)
5. H2O + L-arginine => urea + L-ornithine (EC 3.5.3.1; ARGINASE-RXN)

Genes (6): Otc, Ass1, Asl, Arg1, Arg2, Cps1
